Organism: Homo sapiens
Category: Metabolic

Summary:
Metabolites of Vilazodone are predicted with biotransformer.

Proteins:
Cytochrome P450 3A4 (CYP3A4, P08684)

Compounds and other labels in the diagram:
Liver; Vilazodone

References:
PMID 35536252, PMID 11181494, PMID 3460094, PMID 3267210

Pathway: Vilazodone Predicted Metabolism Pathway (SMP0174622, PW176297)